probable C4-dicarboxylate transporter (PA0886); also called dctM

Organism: Pseudomonas aeruginosa PAO1
Location: Cytoplasmic Membrane